One subsystem of Escherichia_coli_MG1655_HMOs (BioModels MODEL2405300001), a genome-scale metabolic model of Escherichia coli: 987 reactions and 596 genes (part 8 of 8).
The model assigns no subsystems; reactions are grouped by the KEGG pathway of their KEGG reaction, so a group may be only a fragment of its pathway.

856. L-tryptophan transport out (periplasm)
   L-Tryptophan [cytosol] -> L-Tryptophan [periplasm]
   Genes: NP_415990.5

857. Tetradecanoate transport via facilitated irreversible diffusion (extracellular to periplasm)
   Tetradecanoate (n-C14:0) [extracellular space] -> Tetradecanoate (n-C14:0) [periplasm]
   Genes: NP_416846.2

858. Fatty-acid-CoA ligase (tetradecanoate transport via vectoral Co-A coupling)
   ATP [cytosol] + CoA [cytosol] + H+ [periplasm] + Tetradecanoate (n-C14:0) [periplasm] -> AMP [cytosol] + H+ [cytosol] + Diphosphate [cytosol] + Tetradecanoyl-CoA (n-C14:0CoA) [cytosol]
   Genes: NP_416216.5 or NP_416319.1

859. Tetradecanoate transport via proton symport
   H+ [periplasm] + Tetradecanoate (n-C14:0) [periplasm] -> H+ [cytosol] + Tetradecanoate (n-C14:0) [cytosol]
   Genes: NP_416849.1

860. Tetradecenoate transport via facilitated irreversible diffusion (extracellular to periplasm)
   Tetradecenoate (n-C14:1) [extracellular space] -> Tetradecenoate (n-C14:1) [periplasm]
   Genes: NP_416846.2

861. Fatty-acid-CoA ligase (tetradecenoate transport via vectoral Co-A coupling)
   ATP [cytosol] + CoA [cytosol] + H+ [periplasm] + Tetradecenoate (n-C14:1) [periplasm] -> AMP [cytosol] + H+ [cytosol] + Diphosphate [cytosol] + Tetradecenoyl-CoA (n-C14:1CoA) [cytosol]
   Genes: NP_416216.5 or NP_416319.1

862. Trithionate Reductase
   Ubiquinol-8 [cytosol] + Trithionate [extracellular space] -> 4 H+ [cytosol] + Ubiquinone-8 [cytosol] + Sulfite [extracellular space] + Thiosulfate [extracellular space]
   Genes: NP_416189.1

863. Thiosulfate permease
   H+ [extracellular space] + Thiosulfate [extracellular space] -> H+ [cytosol] + Thiosulfate [cytosol]
   Genes: NP_416517.1

864. Thiosulfate transport via ABC system, EC 3.6.3.25
   ATP [cytosol] + H2O [cytosol] + Thiosulfate [extracellular space] -> ADP [cytosol] + H+ [cytosol] + Phosphate [cytosol] + Thiosulfate [cytosol]
   Genes: NP_416270.1

865. Tyramine transport via diffusion (extracellular to periplasm)
   Tyramine [extracellular space] <-> Tyramine [periplasm]
   Genes: NP_414776.1 or NP_415449.1 or NP_415895.1 or NP_416719.1 or YP_009518782.1

866. Phopho-L-tyrosine transport via diffusion (extracellular to periplasm)
   Phosphotyrosine [extracellular space] <-> Phosphotyrosine [periplasm]
   Genes: NP_414776.1 or NP_415449.1 or NP_415895.1 or NP_416719.1 or YP_009518782.1

867. L-tyrosine transport via diffusion (extracellular to periplasm)
   L-Tyrosine [extracellular space] <-> L-Tyrosine [periplasm]
   Genes: NP_414776.1 or NP_415449.1 or NP_415895.1 or NP_416719.1 or YP_009518782.1

868. L-tyrosine reversible transport via proton symport (periplasm)
   H+ [periplasm] + L-Tyrosine [periplasm] -> H+ [cytosol] + L-Tyrosine [cytosol]
   Genes: NP_414654.1 or NP_415108.1 or NP_415990.5 or NP_416420.1 or NP_417930.2

869. L-tyrosine transport out (periplasm)
   L-Tyrosine [cytosol] -> L-Tyrosine [periplasm]
   Genes: NP_415990.5

870. UDP-N-acetyl-D-glucosamine transport via diffusion (extracellular to periplasm)
   UDP-N-acetyl-D-glucosamine [extracellular space] <-> UDP-N-acetyl-D-glucosamine [periplasm]
   Genes: NP_414776.1 or NP_415449.1 or NP_415895.1 or NP_416719.1 or YP_009518782.1

871. UDP-N-acetyl-D-galactosamine transport via diffusion (extracellular to periplasm)
   UDP-N-acetyl-D-galactosamine [extracellular space] <-> UDP-N-acetyl-D-galactosamine [periplasm]
   Genes: NP_414776.1 or NP_415449.1 or NP_415895.1 or NP_416719.1 or YP_009518782.1

872. UDPgalactose transport via diffusion (extracellular to periplasm)
   UDPgalactose [extracellular space] <-> UDPgalactose [periplasm]
   Genes: NP_414776.1 or NP_415449.1 or NP_415895.1 or NP_416719.1 or YP_009518782.1

873. UDP-D-glucuronate transport via diffusion (extracellular to periplasm)
   UDP-D-glucuronate [extracellular space] <-> UDP-D-glucuronate [periplasm]
   Genes: NP_414776.1 or NP_415449.1 or NP_415895.1 or NP_416719.1 or YP_009518782.1

874. UDPglucose transport via diffusion (extracellular to periplasm)
   UDPglucose [extracellular space] <-> UDPglucose [periplasm]
   Genes: NP_414776.1 or NP_415449.1 or NP_415895.1 or NP_416719.1 or YP_009518782.1

875. UMP transport via diffusion (extracellular to periplasm)
   UMP [extracellular space] <-> UMP [periplasm]
   Genes: NP_414776.1 or NP_415449.1 or NP_415895.1 or NP_416719.1 or YP_009518782.1

876. Uric acid transport
   Urate [extracellular space] <-> Urate [periplasm]
   Genes: NP_414776.1 or NP_415449.1 or NP_415895.1 or NP_416719.1

877. Uric acid transporter
   H+ [periplasm] + Urate [periplasm] -> H+ [cytosol] + Urate [cytosol]
   Genes: NP_417364.2

878. Uracil transport via facilated diffusion
   Uracil [extracellular space] <-> Uracil [cytosol]
   Genes: NP_415006.1

879. Uracil transport via diffusion (extracellular to periplasm)
   Uracil [extracellular space] <-> Uracil [periplasm]
   Genes: NP_414776.1 or NP_415449.1 or NP_415895.1 or NP_416719.1 or YP_009518782.1

880. Uracil transport in via proton symport (periplasm)
   H+ [periplasm] + Uracil [periplasm] -> H+ [cytosol] + Uracil [cytosol]
   Genes: NP_415526.4 or NP_416992.1

881. Urea transport via diffusion (extracellular to periplasm)
   Urea [extracellular space] <-> Urea [periplasm]
   Genes: NP_414776.1 or NP_415449.1 or NP_415895.1 or NP_416719.1 or YP_009518782.1

882. Urea transport via facilitate diffusion (periplasm)
   Urea [periplasm] <-> Urea [cytosol]
   Genes: NP_418362.1

883. Uridine transport via diffusion (extracellular to periplasm)
   Uridine [extracellular space] <-> Uridine [periplasm]
   Genes: NP_414945.1

884. Uridine transport in via proton symport (periplasm)
   H+ [periplasm] + Uridine [periplasm] -> H+ [cytosol] + Uridine [cytosol]
   Genes: NP_416601.1 or NP_416894.1

885. L-valine transport via diffusion (extracellular to periplasm)
   L-Valine [extracellular space] <-> L-Valine [periplasm]
   Genes: NP_414776.1 or NP_415449.1 or NP_415895.1 or NP_416719.1 or NP_417096.1 or YP_009518782.1 or YP_026228.1

886. L-valine transport via ABC system (periplasm)
   ATP [cytosol] + H2O [cytosol] + L-Valine [periplasm] -> ADP [cytosol] + H+ [cytosol] + Phosphate [cytosol] + L-Valine [cytosol]
   Genes: (NP_417736.2 and NP_417737.1 and YP_026209.1) or (NP_417911.4 and NP_417912.1 and NP_417913.1 and YP_026223.1) or (NP_417911.4 and NP_417912.1 and NP_417913.1 and NP_417914.1 and YP_026223.1)

887. L-valine transport out via proton antiport (periplasm)
   H+ [periplasm] + L-Valine [cytosol] -> H+ [cytosol] + L-Valine [periplasm]
   Genes: NP_418565.1 or (NP_417167.1 and NP_417168.1)

888. L-valine reversible transport via proton symport (periplasm)
   H+ [periplasm] + L-Valine [periplasm] -> H+ [cytosol] + L-Valine [cytosol]
   Genes: NP_414935.1 or (NP_417167.1 and NP_417168.1)

889. Vanillate transport via diffusion  extracellular to periplasm
   Vanillate [extracellular space] <-> Vanillate [periplasm]

890. Vanillateproton symport transport
   H+ [periplasm] + Vanillate [periplasm] -> H+ [cytosol] + Vanillate [cytosol]
   Genes: NP_415583.4

891. Xanthine transport via diffusion (extracellular to periplasm)
   Xanthine [extracellular space] <-> Xanthine [periplasm]
   Genes: NP_414776.1 or NP_415449.1 or NP_415895.1 or NP_416719.1 or YP_009518782.1

892. Xanthine transport in via proton symport (periplasm)
   H+ [periplasm] + Xanthine [periplasm] -> H+ [cytosol] + Xanthine [cytosol]
   Genes: NP_417358.2 or NP_417364.2 or NP_418111.1

893. XMP transport via diffusion (extracellular to periplasm)
   Xanthosine 5'-phosphate [extracellular space] <-> Xanthosine 5'-phosphate [periplasm]
   Genes: NP_414776.1 or NP_415449.1 or NP_415895.1 or NP_416719.1 or YP_009518782.1

894. Xanthosine transport via diffusion (extracellular to periplasm)
   Xanthosine [extracellular space] <-> Xanthosine [periplasm]
   Genes: NP_414776.1 or NP_415449.1 or NP_415895.1 or NP_416719.1 or YP_009518782.1

895. Xanthosine transport via proton symport (periplasm)
   H+ [periplasm] + Xanthosine [periplasm] -> H+ [cytosol] + Xanthosine [cytosol]
   Genes: NP_416601.1 or NP_416901.1

896. L-xylulose transport via diffusion (extracellular to periplasm)
   L-Xylulose [extracellular space] <-> L-Xylulose [periplasm]
   Genes: NP_414776.1 or NP_415449.1 or NP_415895.1 or NP_416719.1 or YP_009518782.1

897. L-xylulose transport in via proton symport (periplasm)
   H+ [periplasm] + L-Xylulose [periplasm] -> H+ [cytosol] + L-Xylulose [cytosol]
   Genes: YP_026232.1 or (NP_418034.1 and NP_418036.1 and YP_026232.1)

898. D-xylose transport via ABC system
   ATP [cytosol] + H2O [cytosol] + D-Xylose [extracellular space] -> ADP [cytosol] + H+ [cytosol] + Phosphate [cytosol] + D-Xylose [cytosol]
   Genes: NP_415806.1 or (NP_417041.1 and NP_417042.1)

899. D-xylose transport in via proton symport
   H+ [extracellular space] + D-Xylose [extracellular space] -> H+ [cytosol] + D-Xylose [cytosol]
   Genes: NP_414587.1

900. D-xylose transport via diffusion (extracellular to periplasm)
   D-Xylose [extracellular space] <-> D-Xylose [periplasm]
   Genes: NP_414776.1 or NP_415449.1 or NP_415895.1 or NP_416719.1 or YP_009518782.1

901. D-xylose transport via ABC system (periplasm)
   ATP [cytosol] + H2O [cytosol] + D-Xylose [periplasm] -> ADP [cytosol] + H+ [cytosol] + Phosphate [cytosol] + D-Xylose [cytosol]
   Genes: NP_415281.1 or (NP_418023.1 and NP_418024.1 and NP_418025.1)

902. D-xylose transport in via proton symport (periplasm)
   H+ [periplasm] + D-Xylose [periplasm] -> H+ [cytosol] + D-Xylose [cytosol]
   Genes: NP_418455.1

903. Zinc transport via ABC system, EC 3.6.3.5
   ATP [cytosol] + H2O [cytosol] + Zinc [extracellular space] -> ADP [cytosol] + H+ [cytosol] + Phosphate [cytosol] + Zinc [cytosol]
   Genes: NP_415469.1 or (NP_415023.1 and NP_416482.1)

904. Zinc (Zn+2) ABC transporter, efflux (periplasm), EC 3.6.3.5
   ATP [cytosol] + H2O [cytosol] + Zinc [cytosol] -> ADP [cytosol] + H+ [cytosol] + Phosphate [cytosol] + Zinc [periplasm]
   Genes: NP_417926.1

905. Zinc transport in via permease (no H+)
   Zinc [periplasm] -> Zinc [cytosol]
   Genes: NP_417512.1

906. Zinc (Zn+2) transport out via proton antiport (periplasm)
   H+ [periplasm] + Zinc [cytosol] -> H+ [cytosol] + Zinc [periplasm]
   Genes: NP_415273.1 or NP_418350.1

907. Zinc (Zn+2) transport via ABC system (periplasm), EC 3.6.3.5
   ATP [cytosol] + H2O [cytosol] + Zinc [periplasm] -> ADP [cytosol] + H+ [cytosol] + Phosphate [cytosol] + Zinc [cytosol]
   Genes: NP_415469.1 or NP_416372.1 or NP_416373.1 or NP_417811.1 or NP_418808.1 or (NP_416371.4 and NP_416372.1 and NP_416373.1)

908. Zinc (Zn+2) transport via diffusion (extracellular to periplasm)
   Zinc [extracellular space] <-> Zinc [periplasm]
   Genes: NP_414776.1 or NP_415449.1 or NP_415895.1 or NP_416719.1 or NP_417096.1 or YP_009518782.1 or YP_026228.1

909. Cation Diffusion Facilitator (Cdf) Tcdb:2.A.4.2.3
   Zinc [extracellular space] -> Zinc [cytosol]
   Genes: NP_417965.1

910. Acetoin transport via ABC system
   R Acetoin [extracellular space] + ATP [cytosol] + H2O [cytosol] -> R Acetoin [cytosol] + ADP [cytosol] + H+ [cytosol] + Phosphate [cytosol]
   Genes: NP_415635.4

911. Acetoin efflux  via ABC system
   R Acetoin [cytosol] + ATP [cytosol] + H2O [cytosol] -> R Acetoin [extracellular space] + ADP [cytosol] + H+ [cytosol] + Phosphate [cytosol]
   Genes: NP_415635.4

912. Ampicilin  transport out via proton antiport TtgABC system  periplasmexternal
   Ampicillin [periplasm] + H+ [periplasm] -> Ampicillin [extracellular space] + H+ [cytosol]
   Genes: (NP_416578.2 and NP_416580.1) or (NP_417660.1 and NP_417661.1 and NP_417662.1)

913. Ampicilin transport  extracellular
   Ampicillin [extracellular space] <-> Ampicillin [periplasm]

914. Release of biotin across the basolatral membrane
   Biotin [cytosol] <-> Biotin [extracellular space]

915. Biotin transport via diffusion (extracellular to periplasm)
   Biotin [extracellular space] <-> Biotin [periplasm]
   Genes: NP_414776.1 or NP_415449.1 or NP_415895.1 or NP_416719.1 or YP_009518782.1

916. Biotin transport via proton symport (periplasm)
   Biotin [periplasm] + H+ [periplasm] -> Biotin [cytosol] + H+ [cytosol]

917. Cytochrome c peroxidase
   2 Ferrocytochrome c C42H53FeN8O6S2 [cytosol] + Hydrogen peroxide [periplasm] -> 2 Ferricytochrome c C42H52FeN8O6S2 [cytosol] + 2 H2O [periplasm]
   Genes: NP_417975.1

918. Cytochrome c reductase  pqq dependent
   2 Ferricytochrome c C42H52FeN8O6S2 [cytosol] + Reduced pyrroloquinoline-quinone [periplasm] -> 2 Ferrocytochrome c C42H53FeN8O6S2 [cytosol] + Pyrroloquinoline-quinone [periplasm]

919. Cadmium (Cd+2) ABC transporter (periplasm), EC 3.6.3.3, 3.6.3.46
   ATP [cytosol] + Cadmium [cytosol] + H2O [cytosol] -> ADP [cytosol] + Cadmium [periplasm] + H+ [cytosol] + Phosphate [cytosol]
   Genes: NP_417926.1

920. Cadmium (Cd+2) transport via diffusion (extracellular to periplasm)
   Cadmium [extracellular space] <-> Cadmium [periplasm]
   Genes: NP_414776.1 or NP_415449.1 or NP_415895.1 or NP_416719.1 or NP_417096.1 or YP_009518782.1 or YP_026228.1

921. Cadmium (+2) transport in via permease (no H+)
   Cadmium [periplasm] -> Cadmium [cytosol]
   Genes: NP_417512.1

922. Cadmium (Cd+2) transport out via proton antiport (periplasm)
   Cadmium [cytosol] + H+ [periplasm] -> Cadmium [periplasm] + H+ [cytosol]
   Genes: NP_415273.1 or NP_418350.1

923. Cadminum transport out via antiport
   Cadmium [cytosol] + H+ [extracellular space] + Potassium [extracellular space] -> Cadmium [extracellular space] + H+ [cytosol] + Potassium [cytosol]

924. Choline transport via ABC system
   ATP [cytosol] + Choline [extracellular space] + H2O [cytosol] -> ADP [cytosol] + Choline [cytosol] + H+ [cytosol] + Phosphate [cytosol]
   Genes: NP_414669.1 or NP_415023.1 or YP_026225.1 or (NP_415023.1 and YP_026225.1)

925. T00114b
   ATP [cytosol] + Choline [cytosol] + H2O [cytosol] -> ADP [cytosol] + Choline [extracellular space] + H+ [cytosol] + Phosphate [cytosol]
   Genes: NP_415023.1

926. Choline transport via diffusion (extracellular to periplasm)
   Choline [extracellular space] <-> Choline [periplasm]
   Genes: NP_414776.1 or NP_415449.1 or NP_415895.1 or NP_416719.1 or YP_009518782.1

927. Choline transport via ABC system (periplasm)
   ATP [cytosol] + Choline [periplasm] + H2O [cytosol] -> ADP [cytosol] + Choline [cytosol] + H+ [cytosol] + Phosphate [cytosol]
   Genes: (NP_416632.1 and NP_416633.1 and NP_416634.1) or (NP_416632.1 and NP_416633.1 and NP_416634.1 and NP_416635.1)

928. Choline transport via proton antiport (periplasm)
   Choline [cytosol] + H+ [periplasm] -> Choline [periplasm] + H+ [cytosol]
   Genes: NP_415075.1

929. Choline transport via proton symport (periplasm)
   Choline [periplasm] + H+ [periplasm] -> Choline [cytosol] + H+ [cytosol]
   Genes: NP_414848.1 or NP_416315.1

930. Chloramphenicol extrusion
   Chloramphenicol [cytosol] + H+ [periplasm] -> Chloramphenicol [extracellular space] + H+ [cytosol]
   Genes: (NP_416578.2 and NP_416580.1) or (NP_417660.1 and NP_417661.1 and NP_417662.1)

931. Chloramphenicol transport via diffusion (extracellular to periplasm)
   Chloramphenicol [extracellular space] <-> Chloramphenicol [periplasm]
   Genes: NP_414776.1 or NP_415449.1 or NP_415895.1 or NP_416719.1 or YP_009518782.1

932. Chloramphenicol transport via diffusion  periplasm to cytosol
   Chloramphenicol [periplasm] -> Chloramphenicol [cytosol]

933. Chloramphenicol extrusion via ABC system
   ATP [cytosol] + Chloramphenicol [cytosol] + H2O [cytosol] -> ADP [cytosol] + Chloramphenicol [extracellular space] + H+ [cytosol] + Phosphate [cytosol]
   Genes: NP_415313.1

934. Chloramphenicol transport via TolC system
   Chloramphenicol [periplasm] + H+ [periplasm] -> Chloramphenicol [extracellular space] + H+ [cytosol]
   Genes: (NP_416578.2 and NP_416580.1) or (NP_414995.1 and NP_414996.1 and NP_417507.2) or (NP_414996.1 and NP_416965.1 and NP_417507.2) or (NP_417660.1 and NP_417661.1 and NP_417662.1)

935. Chromate transport via ABC system (periplasm)
   ATP [cytosol] + Chromate [periplasm] + H2O [cytosol] -> ADP [cytosol] + Chromate [cytosol] + H+ [cytosol] + Phosphate [cytosol]
   Genes: NP_414796.2

936. Chromate transport out via proton antiport
   Chromate [cytosol] + H+ [extracellular space] -> Chromate [extracellular space] + H+ [cytosol]

937. Cromate transport via diffusion (extracellular to periplasm)
   Chromate [extracellular space] <-> Chromate [periplasm]
   Genes: NP_417096.1 or YP_026228.1

938. Doxorubicin transport via diffusion (extracellular to periplasm)
   Doxorubicin [extracellular space] <-> Doxorubicin [periplasm]
   Genes: NP_414776.1 or NP_415449.1 or NP_415895.1 or NP_416719.1 or YP_009518782.1

939. Doxorubicin transport via TolC system
   Doxorubicin [periplasm] + H+ [periplasm] -> Doxorubicin [extracellular space] + H+ [cytosol]
   Genes: (NP_414995.1 and NP_414996.1 and NP_417507.2) or (NP_414996.1 and NP_416965.1 and NP_417507.2)

940. Formaldehyde extrusion pump
   Formaldehyde [cytosol] + H+ [periplasm] -> Formaldehyde [extracellular space] + H+ [cytosol]
   Genes: NP_416578.2 and NP_416579.1

941. Formaldehyde transport via diffusion (extracellular to periplasm)
   Formaldehyde [extracellular space] <-> Formaldehyde [periplasm]
   Genes: NP_414776.1 or NP_415449.1 or NP_415895.1 or NP_416719.1 or YP_009518782.1

942. Formaldehyde transport via diffusion (periplasm)
   Formaldehyde [periplasm] <-> Formaldehyde [cytosol]
   Genes: none (spontaneous)

943. Formaldehyde extrusion  pp
   Formaldehyde [cytosol] + H+ [periplasm] -> Formaldehyde [periplasm] + H+ [cytosol]
   Genes: NP_414930.3 or NP_417251.2

944. Fusidic acid transport via diffusion (extracellular to periplasm)
   Fusidic acid [extracellular space] <-> Fusidic acid [periplasm]
   Genes: NP_414776.1 or NP_415449.1 or NP_415895.1 or NP_416719.1 or YP_009518782.1

945. Fusidic acid transport via TolC system
   Fusidic acid [periplasm] + H+ [periplasm] -> Fusidic acid [extracellular space] + H+ [cytosol]
   Genes: (NP_414995.1 and NP_414996.1 and NP_417507.2) or (NP_414996.1 and NP_416965.1 and NP_417507.2)

946. Indole transport via proton symport, irreversible (periplasm)
   H+ [periplasm] + Indole [periplasm] -> H+ [cytosol] + Indole [cytosol]
   Genes: NP_414996.1 or NP_417970.1 or (NP_417507.2 and NP_417731.1) or (NP_417970.1 and NP_417971.1) or (NP_417507.2 and NP_417731.1 and NP_417732.1)

947. Indole transport out via proton antiport  cytosolexternal
   H+ [periplasm] + Indole [cytosol] -> H+ [cytosol] + Indole [extracellular space]
   Genes: (NP_416578.2 and NP_416580.1) or (NP_417660.1 and NP_417661.1 and NP_417662.1)

948. Indole transport via diffusion (extracellular to periplasm)
   Indole [extracellular space] <-> Indole [periplasm]
   Genes: NP_414776.1 or NP_415449.1 or NP_415895.1 or NP_416719.1 or YP_009518782.1

949. Indole transport via proton symport, reversible (periplasm)
   H+ [periplasm] + Indole [periplasm] -> H+ [cytosol] + Indole [cytosol]
   Genes: NP_417630.1

950. Indole transport out via proton antiport  periplasmexternal
   H+ [periplasm] + Indole [periplasm] -> H+ [cytosol] + Indole [extracellular space]
   Genes: (NP_416578.2 and NP_416580.1) or (NP_417660.1 and NP_417661.1 and NP_417662.1)

951. Magnesium (Mg+2) transport via diffusion (extracellular to periplasm)
   Magnesium [extracellular space] <-> Magnesium [periplasm]
   Genes: NP_414776.1 or NP_415449.1 or NP_415895.1 or NP_416719.1 or NP_417096.1 or YP_009518782.1 or YP_026228.1

952. Magnesium (+2) transport in via diffusion
   Magnesium [periplasm] -> Magnesium [cytosol]
   Genes: NP_418260.1

953. Magnesium transport in/out via permease (no H+)
   Magnesium [cytosol] <-> Magnesium [extracellular space]
   Genes: NP_417965.1

954. Magnesium (Mg+2) ABC transporter (ubtake, periplasm), EC 3.6.3.2
   ATP [cytosol] + H2O [cytosol] + Magnesium [periplasm] -> ADP [cytosol] + H+ [cytosol] + Magnesium [cytosol] + Phosphate [cytosol]
   Genes: NP_418663.1

955. Magnesium transport in via proton symport (periplasm)
   H+ [periplasm] + Magnesium [periplasm] -> H+ [cytosol] + Magnesium [cytosol]
   Genes: NP_415858.1

956. M xylene  transport out via proton antiport  cytosolexternal
   H+ [periplasm] + M-Xylene [cytosol] -> H+ [cytosol] + M-Xylene [extracellular space]
   Genes: (NP_416578.2 and NP_416580.1) or (NP_417660.1 and NP_417661.1 and NP_417662.1)

957. M xylene  outer membrane porin transport
   M-Xylene [extracellular space] <-> M-Xylene [periplasm]

958. M xylene transport out via proton antiport  periplasmexternal
   H+ [periplasm] + M-Xylene [periplasm] -> H+ [cytosol] + M-Xylene [extracellular space]
   Genes: (NP_416578.2 and NP_416580.1) or (NP_417660.1 and NP_417661.1 and NP_417662.1)

959. Passive diffusion
   M-Xylene [periplasm] <-> M-Xylene [cytosol]

960. Novobiocin transport via diffusion (extracellular to periplasm)
   Novobiocin [extracellular space] <-> Novobiocin [periplasm]
   Genes: none (spontaneous)

961. Novobiocin transport via TolC system
   H+ [periplasm] + Novobiocin [periplasm] -> H+ [cytosol] + Novobiocin [extracellular space]
   Genes: (NP_414995.1 and NP_414996.1 and NP_417507.2) or (NP_414996.1 and NP_416965.1 and NP_417507.2)

962. P xylene  transport out via proton antiport  cytosolexternal
   H+ [periplasm] + P-methyltoluene [cytosol] -> H+ [cytosol] + P-methyltoluene [extracellular space]
   Genes: (NP_416578.2 and NP_416580.1) or (NP_417660.1 and NP_417661.1 and NP_417662.1)

963. P xylene  outer membrane porin transport
   P-methyltoluene [extracellular space] <-> P-methyltoluene [periplasm]

964. P xylene transport out via proton antiport  periplasmexternal
   H+ [periplasm] + P-methyltoluene [periplasm] -> H+ [cytosol] + P-methyltoluene [extracellular space]
   Genes: (NP_416578.2 and NP_416580.1) or (NP_417660.1 and NP_417661.1 and NP_417662.1)

965. P methyltoluene passive diffusion
   P-methyltoluene [periplasm] -> P-methyltoluene [cytosol]

966. D-ribose transport via ABC system, EC 3.6.3.17
   ATP [cytosol] + H2O [cytosol] + D-Ribose [extracellular space] -> ADP [cytosol] + H+ [cytosol] + Phosphate [cytosol] + D-Ribose [cytosol]
   Genes: NP_415827.1 or (NP_415827.1 and NP_415828.1) or (NP_417041.1 and NP_417042.1) or (NP_417041.1 and NP_417042.1 and NP_417043.1) or (NP_417041.1 and NP_417284.1 and NP_418209.1)

967. D ribose transport out via ABC system
   ATP [cytosol] + H2O [cytosol] + D-Ribose [cytosol] -> ADP [cytosol] + H+ [cytosol] + Phosphate [cytosol] + D-Ribose [extracellular space]
   Genes: NP_417041.1 and NP_417284.1 and NP_418209.1

968. Ribose transport via diffusion (extracellular to periplasm)
   D-Ribose [extracellular space] <-> D-Ribose [periplasm]
   Genes: NP_414776.1 or NP_415449.1 or NP_415895.1 or NP_416719.1 or YP_009518782.1

969. D-ribose transport via ABC system (periplasm), EC 3.6.3.17
   ATP [cytosol] + H2O [cytosol] + D-Ribose [periplasm] -> ADP [cytosol] + H+ [cytosol] + Phosphate [cytosol] + D-Ribose [cytosol]
   Genes: NP_417042.1 or NP_418685.1 or (NP_415281.1 and NP_417194.2) or (NP_417042.1 and NP_417284.1) or (NP_418651.3 and YP_026286.1) or (NP_418205.1 and NP_418206.1 and NP_418207.1) or (NP_418510.1 and NP_418511.1 and NP_418512.1) or (NP_418648.1 and NP_418651.3 and NP_418652.2) or (NP_418648.1 and NP_418652.2 and YP_026286.1) or (NP_418204.2 and NP_418205.1 and NP_418206.1 and NP_418207.1) or (NP_418648.1 and NP_418651.3 and NP_418652.2 and YP_026286.1)

970. Spermidine transport via ABC system, EC 3.6.3.31
   ATP [cytosol] + H2O [cytosol] + Spermidine [extracellular space] -> ADP [cytosol] + H+ [cytosol] + Phosphate [cytosol] + Spermidine [cytosol]
   Genes: NP_414796.2 or NP_416270.1

971. Spermidine transport in via proton antiport
   H+ [extracellular space] + Spermidine [cytosol] -> H+ [cytosol] + Spermidine [extracellular space]
   Genes: NP_414961.4

972. Spermidine transport via diffusion (extracellular to periplasm)
   Spermidine [extracellular space] <-> Spermidine [periplasm]
   Genes: NP_414776.1 or NP_415449.1 or NP_415895.1 or NP_416719.1 or YP_009518782.1

973. Spermidine transport via ABC system (periplasm), EC 3.6.3.31
   ATP [cytosol] + H2O [cytosol] + Spermidine [periplasm] -> ADP [cytosol] + H+ [cytosol] + Phosphate [cytosol] + Spermidine [cytosol]
   Genes: NP_416270.1 or (NP_415957.1 and NP_415958.1) or (NP_415957.1 and NP_415958.1 and NP_415960.1) or (NP_415641.1 and NP_415642.1 and NP_415643.3 and NP_415644.1) or (NP_415957.1 and NP_415958.1 and NP_415959.1 and NP_415960.1)

974. Spermidine transport out via proton antiport (periplasm)
   H+ [periplasm] + Spermidine [cytosol] -> H+ [cytosol] + Spermidine [periplasm]
   Genes: NP_416116.1 and NP_416117.1

975. 2 4 6 trinitrotoluene extrusion pump
   H+ [periplasm] + 2 4 6 Trinitrotoluene [cytosol] -> H+ [cytosol] + 2 4 6 Trinitrotoluene [extracellular space]
   Genes: NP_416578.2 and NP_416579.1

976. Trinitrotoluene transport via diffusion  extracellular to periplasm  irreversible
   2 4 6 Trinitrotoluene [extracellular space] -> 2 4 6 Trinitrotoluene [periplasm]

977. Trinitrotoluene transport via diffusion  periplasm to cytosol  irreversible
   2 4 6 Trinitrotoluene [periplasm] -> 2 4 6 Trinitrotoluene [cytosol]

978. Toluene  transport out via proton antiport  cytosolexternal
   H+ [periplasm] + Toluene [cytosol] -> H+ [cytosol] + Toluene [extracellular space]
   Genes: (NP_416578.2 and NP_416580.1) or (NP_417660.1 and NP_417661.1 and NP_417662.1)

979. Toluene  outer membrane porin transport
   Toluene [extracellular space] <-> Toluene [periplasm]
   Genes: NP_417096.1 or YP_026228.1

980. Toluene transport out via proton antiport  periplasmexternal
   H+ [periplasm] + Toluene [periplasm] -> H+ [cytosol] + Toluene [extracellular space]
   Genes: (NP_416578.2 and NP_416580.1) or (NP_417660.1 and NP_417661.1 and NP_417662.1)

981. Toluene transport via diffusion
   Toluene [periplasm] -> Toluene [cytosol]

982. Toluene  transport out via proton antiport  cytosolperiplasm
   H+ [periplasm] + Toluene [cytosol] -> H+ [cytosol] + Toluene [periplasm]
   Genes: YP_025306.1

983. Tetracycline transport
   H+ [periplasm] + Tetracycline [periplasm] -> H+ [cytosol] + Tetracycline [cytosol]

984. Tetracycline transport via TtgABC  system
   H+ [periplasm] + Tetracycline [cytosol] -> H+ [cytosol] + Tetracycline [extracellular space]
   Genes: (NP_416578.2 and NP_416580.1) or (NP_417660.1 and NP_417661.1 and NP_417662.1)

985. Tetracycline transport via diffusion (extracellular to periplasm)
   Tetracycline [extracellular space] <-> Tetracycline [periplasm]
   Genes: NP_414776.1 or NP_415449.1 or NP_415895.1 or NP_416719.1 or YP_009518782.1

986. Tetracycline transport via TolC system
   H+ [periplasm] + Tetracycline [periplasm] -> H+ [cytosol] + Tetracycline [extracellular space]
   Genes: (NP_416578.2 and NP_416580.1) or (NP_414995.1 and NP_414996.1 and NP_417507.2) or (NP_414996.1 and NP_416965.1 and NP_417507.2) or (NP_417660.1 and NP_417661.1 and NP_417662.1)

987. Tetracycline Efflux  MSF
   H+ [periplasm] + Tetracycline [cytosol] -> H+ [cytosol] + Tetracycline [periplasm]
   Genes: YP_025306.1

Subsystem: Transport reactions